Pathway figure: CRLs/SCF E3 ubiquitin ligases regulate mTOR pathway
Paper: Targeting the mTOR-DEPTOR Pathway by CRL E3 Ubiquitin Ligases: Therapeutic Application. Yongchao Zhao, et al. Neoplasia. 2012 May;14(5):360-367. PMC3384423, F4
Possible Homo sapiens genes, matched automatically to the figure's text: VHL, CUL2, CUL7, CUL4A, CUL1, TSC2, TSC1, PHLPP1, MTOR, PDCD4, RBX1

Caption: CRLs/SCF E3 ubiquitin ligases regulate mTOR pathway. (A) Schematic summary of CRLs/SCF E3 substrates in mTOR signaling pathway. (B) Schematic summary of cullin neddylation. (C) Schematic summary of ubiquitination reaction catalyzed by SCF E3 ubiquitin ligases and potential targeting points for inhibition. For details, see text.
